Reaction: small RNA 3'-end nucleotide (MNXM1090113) + S-adenosyl-L-methionine (MNXM1363767) = small RNA 3'-end 2'-O-methylnucleotide (MNXM1090114) + S-adenosyl-L-homocysteine (MNXM1102167)
Not balanced or not checked.
Compounds:
- small RNA 3'-end nucleotide (MNXM1090113; rheaG:10415)
- S-adenosyl-L-methionine (MNXM1363767; chebi:59789), C15H23N6O5S, charge 1, SMILES C[S+](CC[C@H]([NH3+])C(=O)[O-])C[C@H]1O[C@@H](N2C=NC3=C2N=CN=C3N)[C@H](O)[C@@H]1O
- small RNA 3'-end 2'-O-methylnucleotide (MNXM1090114; rheaG:10416)
- S-adenosyl-L-homocysteine (MNXM1102167; chebi:57856), C14H20N6O5S, charge 0, SMILES NC1=NC=NC2=C1N=CN2[C@@H]1O[C@H](CSCC[C@H]([NH3+])C(=O)[O-])[C@@H](O)[C@H]1O

The same reaction in each source database:
- Rhea: small RNA 3'-end nucleotide + S-adenosyl-L-methionine = small RNA 3'-end 2'-O-methylnucleotide + S-adenosyl-L-homocysteine + H(+)

Names: small RNA 2'-O-methyltransferase
EC numbers: 2.1.1.386 (small RNA 2'-O-methyltransferase)
Source identifiers: Rhea 37887
MetaNetX MNXR167392
